Organism: Pseudomonas aeruginosa PAO1
Location: Cytoplasmic
Specific function: DNA binding

Gene Ontology:
Function: DNA binding

Protein: conserved hypothetical protein (PA1050); also called yeaG